Curated chemical-gene interactions, Comparative Toxicogenomics Database
Organism: Homo sapiens

Interactions in context:
- the compound inhibits the reaction [SLC22A1 protein results in increased uptake of retrorsine] (PMID 24799337)
- SLC22A1 protein results in increased uptake of the compound (PMID 24799337)
- Tetraethylammonium inhibits the reaction [SLC22A1 protein results in increased uptake of the compound] (PMID 24799337)
- 17-alpha-Hydroxyprogesterone inhibits the reaction [SLC22A2 protein results in increased uptake of the compound] (PMID 21599003)
- 1-benzylimidazole inhibits the reaction [SLC22A2 protein results in increased uptake of the compound] (PMID 21599003)
- 3,3',4',5-tetrachlorosalicylanilide inhibits the reaction [SLC22A2 protein results in increased uptake of the compound] (PMID 21599003)
- Aclarubicin inhibits the reaction [SLC22A2 protein results in increased uptake of the compound] (PMID 21599003)
- Adapalene inhibits the reaction [SLC22A2 protein results in increased uptake of the compound] (PMID 21599003)
- adrenosterone inhibits the reaction [SLC22A2 protein results in increased uptake of the compound] (PMID 21599003)
- Alprazolam inhibits the reaction [SLC22A2 protein results in increased uptake of the compound] (PMID 21599003)
- Alprenolol inhibits the reaction [SLC22A2 protein results in increased uptake of the compound] (PMID 21599003)
- Amiloride inhibits the reaction [SLC22A2 protein results in increased uptake of the compound] (PMID 21599003)
- Aminacrine inhibits the reaction [SLC22A2 protein results in increased uptake of the compound] (PMID 21599003)
- amitraz inhibits the reaction [SLC22A2 protein results in increased uptake of the compound] (PMID 21599003)
- Amitriptyline inhibits the reaction [SLC22A2 protein results in increased uptake of the compound] (PMID 21599003)
- Anastrozole inhibits the reaction [SLC22A2 protein results in increased uptake of the compound] (PMID 21599003)
- Androsterone inhibits the reaction [SLC22A2 protein results in increased uptake of the compound] (PMID 21599003)
- Antazoline inhibits the reaction [SLC22A2 protein results in increased uptake of the compound] (PMID 21599003)
- Apomorphine inhibits the reaction [SLC22A2 protein results in increased uptake of the compound] (PMID 21599003)
- Atropine inhibits the reaction [SLC22A2 protein results in increased uptake of the compound] (PMID 21599003)
- Auranofin inhibits the reaction [SLC22A2 protein results in increased uptake of the compound] (PMID 21599003)
- azelastine inhibits the reaction [SLC22A2 protein results in increased uptake of the compound] (PMID 21599003)
- Azithromycin inhibits the reaction [SLC22A2 protein results in increased uptake of the compound] (PMID 21599003)
- bazedoxifene inhibits the reaction [SLC22A2 protein results in increased uptake of the compound] (PMID 21599003)
- Beclomethasone inhibits the reaction [SLC22A2 protein results in increased uptake of the compound] (PMID 21599003)
- benoxinate inhibits the reaction [SLC22A2 protein results in increased uptake of the compound] (PMID 21599003)
- Benzethonium inhibits the reaction [SLC22A2 protein results in increased uptake of the compound] (PMID 21599003)
- Benztropine inhibits the reaction [SLC22A2 protein results in increased uptake of the compound] (PMID 21599003)
- Bithionol inhibits the reaction [SLC22A2 protein results in increased uptake of the compound] (PMID 21599003)
- bopindolol inhibits the reaction [SLC22A2 protein results in increased uptake of the compound] (PMID 21599003)
- Bretylium Tosylate inhibits the reaction [SLC22A2 protein results in increased uptake of the compound] (PMID 21599003)
- brilliant green inhibits the reaction [SLC22A2 protein results in increased uptake of the compound] (PMID 21599003)
- Brimonidine Tartrate inhibits the reaction [SLC22A2 protein results in increased uptake of the compound] (PMID 21599003)
- Bromhexine inhibits the reaction [SLC22A2 protein results in increased uptake of the compound] (PMID 21599003)
- Brompheniramine inhibits the reaction [SLC22A2 protein results in increased uptake of the compound] (PMID 21599003)
- Budesonide inhibits the reaction [SLC22A2 protein results in increased uptake of the compound] (PMID 21599003)
- buflomedil inhibits the reaction [SLC22A2 protein results in increased uptake of the compound] (PMID 21599003)
- Bupropion inhibits the reaction [SLC22A2 protein results in increased uptake of the compound] (PMID 21599003)
- Buspirone inhibits the reaction [SLC22A2 protein results in increased uptake of the compound] (PMID 21599003)
- butenafine inhibits the reaction [SLC22A2 protein results in increased uptake of the compound] (PMID 21599003)
- butylparaben inhibits the reaction [SLC22A2 protein results in increased uptake of the compound] (PMID 21599003)
- Butylscopolammonium Bromide inhibits the reaction [SLC22A2 protein results in increased uptake of the compound] (PMID 21599003)
- Capsaicin inhibits the reaction [SLC22A2 protein results in increased uptake of the compound] (PMID 21599003)
- carbinoxamine inhibits the reaction [SLC22A2 protein results in increased uptake of the compound] (PMID 21599003)
- Carvedilol inhibits the reaction [SLC22A2 protein results in increased uptake of the compound] (PMID 21599003)
- Chlorhexidine inhibits the reaction [SLC22A2 protein results in increased uptake of the compound] (PMID 21599003)
- Chlormadinone Acetate inhibits the reaction [SLC22A2 protein results in increased uptake of the compound] (PMID 21599003)
- chlorphenesin carbamate inhibits the reaction [SLC22A2 protein results in increased uptake of the compound] (PMID 21599003)
- Chlorpheniramine inhibits the reaction [SLC22A2 protein results in increased uptake of the compound] (PMID 21599003)
- Chlorpromazine inhibits the reaction [SLC22A2 protein results in increased uptake of the compound] (PMID 21599003)
- Cilostazol inhibits the reaction [SLC22A2 protein results in increased uptake of the compound] (PMID 21599003)
- Cimetidine inhibits the reaction [SLC22A2 protein polymorphism results in increased uptake of the compound] (PMID 21599003)
- Cimetidine inhibits the reaction [SLC22A2 protein results in increased uptake of the compound] (PMID 21599003)
- Cisapride inhibits the reaction [SLC22A2 protein results in increased uptake of the compound] (PMID 21599003)
- clebopride inhibits the reaction [SLC22A2 protein results in increased uptake of the compound] (PMID 21599003)
- clidinium inhibits the reaction [SLC22A2 protein results in increased uptake of the compound] (PMID 21599003)
- clomacran inhibits the reaction [SLC22A2 protein results in increased uptake of the compound] (PMID 21599003)
- Clomipramine inhibits the reaction [SLC22A2 protein results in increased uptake of the compound] (PMID 21599003)
- Clonidine inhibits the reaction [SLC22A2 protein results in increased uptake of the compound] (PMID 21599003)
- clorprenaline inhibits the reaction [SLC22A2 protein results in increased uptake of the compound] (PMID 21599003)
- Clozapine inhibits the reaction [SLC22A2 protein results in increased uptake of the compound] (PMID 21599003)
- Cortisone inhibits the reaction [SLC22A2 protein results in increased uptake of the compound] (PMID 21599003)
- cyclobenzaprine inhibits the reaction [SLC22A2 protein results in increased uptake of the compound] (PMID 21599003)
- Cyproheptadine inhibits the reaction [SLC22A2 protein results in increased uptake of the compound] (PMID 21599003)
- cyromazine inhibits the reaction [SLC22A2 protein results in increased uptake of the compound] (PMID 21599003)
- Dasatinib inhibits the reaction [SLC22A2 protein results in increased uptake of the compound] (PMID 38589558)
- Dequalinium inhibits the reaction [SLC22A2 protein results in increased uptake of the compound] (PMID 21599003)
- Desipramine inhibits the reaction [SLC22A2 protein results in increased uptake of the compound] (PMID 21599003)
- desloratadine inhibits the reaction [SLC22A2 protein results in increased uptake of the compound] (PMID 21599003)
- Desoximetasone inhibits the reaction [SLC22A2 protein results in increased uptake of the compound] (PMID 21599003)
- dexbrompheniramine inhibits the reaction [SLC22A2 protein results in increased uptake of the compound] (PMID 21599003)
- dexchlorpheniramine inhibits the reaction [SLC22A2 protein results in increased uptake of the compound] (PMID 21599003)
- Dexfenfluramine inhibits the reaction [SLC22A2 protein results in increased uptake of the compound] (PMID 21599003)
- Dextromethorphan inhibits the reaction [SLC22A2 protein results in increased uptake of the compound] (PMID 21599003)
- Dextropropoxyphene inhibits the reaction [SLC22A2 protein results in increased uptake of the compound] (PMID 21599003)
- Diazepam inhibits the reaction [SLC22A2 protein results in increased uptake of the compound] (PMID 21599003)
- Dicyclomine inhibits the reaction [SLC22A2 protein results in increased uptake of the compound] (PMID 21599003)
- Digitonin inhibits the reaction [SLC22A2 protein results in increased uptake of the compound] (PMID 21599003)
- Dimenhydrinate inhibits the reaction [SLC22A2 protein results in increased uptake of the compound] (PMID 21599003)
- Diphenhydramine inhibits the reaction [SLC22A2 protein results in increased uptake of the compound] (PMID 21599003)
- diphenidol inhibits the reaction [SLC22A2 protein results in increased uptake of the compound] (PMID 21599003)
- diphenylguanidine inhibits the reaction [SLC22A2 protein results in increased uptake of the compound] (PMID 21599003)
- Dipyridamole inhibits the reaction [SLC22A2 protein polymorphism results in increased uptake of the compound] (PMID 21599003)
- Dipyridamole inhibits the reaction [SLC22A2 protein results in increased uptake of the compound] (PMID 21599003)
- Disopyramide inhibits the reaction [SLC22A2 protein polymorphism results in increased uptake of the compound] (PMID 21599003)
- Disopyramide inhibits the reaction [SLC22A2 protein results in increased uptake of the compound] (PMID 21599003)
- Domperidone inhibits the reaction [SLC22A2 protein results in increased uptake of the compound] (PMID 21599003)
- Donepezil inhibits the reaction [SLC22A2 protein results in increased uptake of the compound] (PMID 21599003)
- Doxazosin inhibits the reaction [SLC22A2 protein results in increased uptake of the compound] (PMID 21599003)
- Doxepin inhibits the reaction [SLC22A2 protein results in increased uptake of the compound] (PMID 21599003)
- Droperidol inhibits the reaction [SLC22A2 protein results in increased uptake of the compound] (PMID 21599003)
- dyclonine inhibits the reaction [SLC22A2 protein results in increased uptake of the compound] (PMID 21599003)
- Econazole inhibits the reaction [SLC22A2 protein results in increased uptake of the compound] (PMID 21599003)
- epalrestat inhibits the reaction [SLC22A2 protein results in increased uptake of the compound] (PMID 21599003)
- eperisone inhibits the reaction [SLC22A2 protein results in increased uptake of the compound] (PMID 21599003)
- epinastine inhibits the reaction [SLC22A2 protein results in increased uptake of the compound] (PMID 21599003)
- Estrone inhibits the reaction [SLC22A2 protein results in increased uptake of the compound] (PMID 21599003)
- exemestane inhibits the reaction [SLC22A2 protein results in increased uptake of the compound] (PMID 21599003)
- Famotidine inhibits the reaction [SLC22A2 protein results in increased uptake of the compound] (PMID 21599003)
- Finasteride inhibits the reaction [SLC22A2 protein results in increased uptake of the compound] (PMID 21599003)
- Flumazenil inhibits the reaction [SLC22A2 protein results in increased uptake of the compound] (PMID 21599003)
- Fluorometholone inhibits the reaction [SLC22A2 protein results in increased uptake of the compound] (PMID 21599003)
- Fluoxetine inhibits the reaction [SLC22A2 protein results in increased uptake of the compound] (PMID 21599003)
- Fluphenazine inhibits the reaction [SLC22A2 protein results in increased uptake of the compound] (PMID 21599003)
- Flurandrenolone inhibits the reaction [SLC22A2 protein results in increased uptake of the compound] (PMID 21599003)
- Gabexate inhibits the reaction [SLC22A2 protein results in increased uptake of the compound] (PMID 21599003)
- Gentian Violet inhibits the reaction [SLC22A2 protein results in increased uptake of the compound] (PMID 21599003)
- Glycyrrhizic Acid inhibits the reaction [SLC22A2 protein results in increased uptake of the compound] (PMID 21599003)
- Granisetron inhibits the reaction [SLC22A2 protein results in increased uptake of the compound] (PMID 21599003)
- Guanabenz inhibits the reaction [SLC22A2 protein results in increased uptake of the compound] (PMID 21599003)
- Guanfacine inhibits the reaction [SLC22A2 protein results in increased uptake of the compound] (PMID 21599003)
- Halcinonide inhibits the reaction [SLC22A2 protein results in increased uptake of the compound] (PMID 21599003)
- homatropine inhibits the reaction [SLC22A2 protein results in increased uptake of the compound] (PMID 21599003)
- homochlorocyclizine inhibits the reaction [SLC22A2 protein results in increased uptake of the compound] (PMID 21599003)
- Hydralazine inhibits the reaction [SLC22A2 protein results in increased uptake of the compound] (PMID 21599003)
- Hydrocortisone inhibits the reaction [SLC22A2 protein results in increased uptake of the compound] (PMID 21599003)
- Hydroxyzine inhibits the reaction [SLC22A2 protein results in increased uptake of the compound] (PMID 21599003)
- Hyoscyamine inhibits the reaction [SLC22A2 protein results in increased uptake of the compound] (PMID 21599003)
- idebenone inhibits the reaction [SLC22A2 protein results in increased uptake of the compound] (PMID 21599003)
- Imatinib Mesylate inhibits the reaction [SLC22A2 protein results in increased uptake of the compound] (PMID 21599003)
- Imipramine inhibits the reaction [SLC22A2 protein polymorphism results in increased uptake of the compound] (PMID 21599003)
- Imipramine inhibits the reaction [SLC22A2 protein results in increased uptake of the compound] (PMID 21599003)
- Indapamide inhibits the reaction [SLC22A2 protein results in increased uptake of the compound] (PMID 21599003)
- Ipratropium inhibits the reaction [SLC22A2 protein results in increased uptake of the compound] (PMID 21599003)
- isopropamide iodide inhibits the reaction [SLC22A2 protein results in increased uptake of the compound] (PMID 21599003)
- Kainic Acid inhibits the reaction [SLC22A2 protein results in increased uptake of the compound] (PMID 21599003)
- Ketotifen inhibits the reaction [SLC22A2 protein results in increased uptake of the compound] (PMID 21599003)
- L 744832 inhibits the reaction [SLC22A2 protein results in increased uptake of the compound] (PMID 21599003)
- lafutidine inhibits the reaction [SLC22A2 protein results in increased uptake of the compound] (PMID 21599003)
- Lansoprazole inhibits the reaction [SLC22A2 protein results in increased uptake of the compound] (PMID 21599003)
- Letrozole inhibits the reaction [SLC22A2 protein results in increased uptake of the compound] (PMID 21599003)
- Leuprolide inhibits the reaction [SLC22A2 protein results in increased uptake of the compound] (PMID 21599003)
- Lisuride inhibits the reaction [SLC22A2 protein results in increased uptake of the compound] (PMID 21599003)
- Loperamide inhibits the reaction [SLC22A2 protein results in increased uptake of the compound] (PMID 21599003)
- lysergol inhibits the reaction [SLC22A2 protein results in increased uptake of the compound] (PMID 21599003)
- Maprotiline inhibits the reaction [SLC22A2 protein results in increased uptake of the compound] (PMID 21599003)
- mebeverine inhibits the reaction [SLC22A2 protein results in increased uptake of the compound] (PMID 21599003)
- Mechlorethamine inhibits the reaction [SLC22A2 protein results in increased uptake of the compound] (PMID 21599003)
- Medroxyprogesterone inhibits the reaction [SLC22A2 protein results in increased uptake of the compound] (PMID 21599003)
- Megestrol Acetate inhibits the reaction [SLC22A2 protein results in increased uptake of the compound] (PMID 21599003)
- Melatonin inhibits the reaction [SLC22A2 protein results in increased uptake of the compound] (PMID 21599003)
- mepazine inhibits the reaction [SLC22A2 protein results in increased uptake of the compound] (PMID 21599003)
- mepenzolic acid inhibits the reaction [SLC22A2 protein results in increased uptake of the compound] (PMID 21599003)
- mestanolone inhibits the reaction [SLC22A2 protein results in increased uptake of the compound] (PMID 21599003)
- Methyltestosterone inhibits the reaction [SLC22A2 protein results in increased uptake of the compound] (PMID 21599003)
- Metoclopramide inhibits the reaction [SLC22A2 protein results in increased uptake of the compound] (PMID 21599003)
- Miconazole inhibits the reaction [SLC22A2 protein results in increased uptake of the compound] (PMID 21599003)
- Mirtazapine inhibits the reaction [SLC22A2 protein results in increased uptake of the compound] (PMID 21599003)
- monobenzone inhibits the reaction [SLC22A2 protein results in increased uptake of the compound] (PMID 21599003)
- mosapride inhibits the reaction [SLC22A2 protein results in increased uptake of the compound] (PMID 21599003)
- moxonidine inhibits the reaction [SLC22A2 protein results in increased uptake of the compound] (PMID 21599003)
- Mycophenolic Acid inhibits the reaction [SLC22A2 protein results in increased uptake of the compound] (PMID 21599003)
- myrtecaine inhibits the reaction [SLC22A2 protein results in increased uptake of the compound] (PMID 21599003)
- Nalbuphine inhibits the reaction [SLC22A2 protein results in increased uptake of the compound] (PMID 21599003)
- naloxonazine inhibits the reaction [SLC22A2 protein results in increased uptake of the compound] (PMID 21599003)
- Nandrolone inhibits the reaction [SLC22A2 protein results in increased uptake of the compound] (PMID 21599003)
- Naphazoline inhibits the reaction [SLC22A2 protein results in increased uptake of the compound] (PMID 21599003)
- nefazodone inhibits the reaction [SLC22A2 protein results in increased uptake of the compound] (PMID 21599003)
- Nicardipine inhibits the reaction [SLC22A2 protein results in increased uptake of the compound] (PMID 21599003)
- nifekalant inhibits the reaction [SLC22A2 protein results in increased uptake of the compound] (PMID 21599003)
- nimetazepam inhibits the reaction [SLC22A2 protein results in increased uptake of the compound] (PMID 21599003)
- Nocodazole inhibits the reaction [SLC22A2 protein results in increased uptake of the compound] (PMID 21599003)
- Norethindrone inhibits the reaction [SLC22A2 protein results in increased uptake of the compound] (PMID 21599003)
- Norfloxacin inhibits the reaction [SLC22A2 protein results in increased uptake of the compound] (PMID 21599003)
- Nortriptyline inhibits the reaction [SLC22A2 protein results in increased uptake of the compound] (PMID 21599003)
- Noscapine inhibits the reaction [SLC22A2 protein results in increased uptake of the compound] (PMID 21599003)
- Nylidrin inhibits the reaction [SLC22A2 protein results in increased uptake of the compound] (PMID 21599003)
- Olanzapine inhibits the reaction [SLC22A2 protein results in increased uptake of the compound] (PMID 21599003)
- Omeprazole inhibits the reaction [SLC22A2 protein results in increased uptake of the compound] (PMID 21599003)
- Ondansetron inhibits the reaction [SLC22A2 protein polymorphism results in increased uptake of the compound] (PMID 21599003)
- Ondansetron inhibits the reaction [SLC22A2 protein results in increased uptake of the compound] (PMID 21599003)
- Orlistat inhibits the reaction [SLC22A2 protein results in increased uptake of the compound] (PMID 21599003)
- Orphenadrine inhibits the reaction [SLC22A2 protein polymorphism results in increased uptake of the compound] (PMID 21599003)
- Orphenadrine inhibits the reaction [SLC22A2 protein results in increased uptake of the compound] (PMID 21599003)
- oxatomide inhibits the reaction [SLC22A2 protein results in increased uptake of the compound] (PMID 21599003)
- oxiconazole inhibits the reaction [SLC22A2 protein results in increased uptake of the compound] (PMID 21599003)
- oxybutynin inhibits the reaction [SLC22A2 protein results in increased uptake of the compound] (PMID 21599003)
- Oxymetazoline inhibits the reaction [SLC22A2 protein results in increased uptake of the compound] (PMID 21599003)
- Oxymetholone inhibits the reaction [SLC22A2 protein results in increased uptake of the compound] (PMID 21599003)
- Paroxetine inhibits the reaction [SLC22A2 protein results in increased uptake of the compound] (PMID 21599003)
- parthenolide inhibits the reaction [SLC22A2 protein results in increased uptake of the compound] (PMID 21599003)
- Pentamidine inhibits the reaction [SLC22A2 protein results in increased uptake of the compound] (PMID 21599003)
- perfluorodecalin inhibits the reaction [SLC22A2 protein results in increased uptake of the compound] (PMID 21599003)
- Pergolide inhibits the reaction [SLC22A2 protein results in increased uptake of the compound] (PMID 21599003)
- Perhexiline inhibits the reaction [SLC22A2 protein results in increased uptake of the compound] (PMID 21599003)
- perospirone inhibits the reaction [SLC22A2 protein results in increased uptake of the compound] (PMID 21599003)
- Perphenazine inhibits the reaction [SLC22A2 protein results in increased uptake of the compound] (PMID 21599003)
- Phenelzine inhibits the reaction [SLC22A2 protein results in increased uptake of the compound] (PMID 21599003)
- Phenformin inhibits the reaction [SLC22A2 protein results in increased uptake of the compound] (PMID 21599003)
- Phenoxybenzamine inhibits the reaction [SLC22A2 protein results in increased uptake of the compound] (PMID 21599003)
- Phentolamine inhibits the reaction [SLC22A2 protein results in increased uptake of the compound] (PMID 21599003)
- phenyltoloxamine inhibits the reaction [SLC22A2 protein results in increased uptake of the compound] (PMID 21599003)
- Pilocarpine inhibits the reaction [SLC22A2 protein results in increased uptake of the compound] (PMID 21599003)
- Pioglitazone inhibits the reaction [SLC22A2 protein results in increased uptake of the compound] (PMID 21599003)
- Piracetam inhibits the reaction [SLC22A2 protein results in increased uptake of the compound] (PMID 21599003)
- Polyphenols inhibits the reaction [SLC22A2 protein results in increased uptake of the compound] (PMID 21599003)
- pralidoxime inhibits the reaction [SLC22A2 protein results in increased uptake of the compound] (PMID 21599003)
- Praziquantel inhibits the reaction [SLC22A2 protein results in increased uptake of the compound] (PMID 21599003)
- Prazosin inhibits the reaction [SLC22A2 protein results in increased uptake of the compound] (PMID 21599003)
- Prednisone inhibits the reaction [SLC22A2 protein results in increased uptake of the compound] (PMID 21599003)
- pridinol inhibits the reaction [SLC22A2 protein results in increased uptake of the compound] (PMID 21599003)
- Primaquine inhibits the reaction [SLC22A2 protein results in increased uptake of the compound] (PMID 21599003)
- prinomastat inhibits the reaction [SLC22A2 protein results in increased uptake of the compound] (PMID 21599003)
- Procyclidine inhibits the reaction [SLC22A2 protein results in increased uptake of the compound] (PMID 21599003)
- Promazine inhibits the reaction [SLC22A2 protein results in increased uptake of the compound] (PMID 21599003)
- Propantheline inhibits the reaction [SLC22A2 protein results in increased uptake of the compound] (PMID 21599003)
- proxymetacaine inhibits the reaction [SLC22A2 protein results in increased uptake of the compound] (PMID 21599003)
- Pyrilamine inhibits the reaction [SLC22A2 protein results in increased uptake of the compound] (PMID 21599003)
- Quinidine inhibits the reaction [SLC22A2 protein results in increased uptake of the compound] (PMID 21599003)
- Quinine inhibits the reaction [SLC22A2 protein results in increased uptake of the compound] (PMID 21599003)
- Rabeprazole inhibits the reaction [SLC22A2 protein results in increased uptake of the compound] (PMID 21599003)
- Raloxifene Hydrochloride inhibits the reaction [SLC22A2 protein results in increased uptake of the compound] (PMID 21599003)
- Scopolamine Derivatives inhibits the reaction [SLC22A2 protein results in increased uptake of the compound] (PMID 21599003)
- Selegiline inhibits the reaction [SLC22A2 protein results in increased uptake of the compound] (PMID 21599003)
- Semustine inhibits the reaction [SLC22A2 protein results in increased uptake of the compound] (PMID 21599003)
- Sildenafil Citrate inhibits the reaction [SLC22A2 protein results in increased uptake of the compound] (PMID 21599003)
- SLC22A2 protein polymorphism results in increased uptake of the compound (PMID 21599003)
- SLC22A2 protein results in increased uptake of the compound (PMID 21599003, 38589558)
- Sparteine inhibits the reaction [SLC22A2 protein results in increased uptake of the compound] (PMID 21599003)
- Spiperone inhibits the reaction [SLC22A2 protein results in increased uptake of the compound] (PMID 21599003)
- Spironolactone inhibits the reaction [SLC22A2 protein results in increased uptake of the compound] (PMID 21599003)
- Strychnine inhibits the reaction [SLC22A2 protein results in increased uptake of the compound] (PMID 21599003)
- sulconazole inhibits the reaction [SLC22A2 protein results in increased uptake of the compound] (PMID 21599003)
- Tacrine inhibits the reaction [SLC22A2 protein polymorphism results in increased uptake of the compound] (PMID 21599003)
- Tacrine inhibits the reaction [SLC22A2 protein results in increased uptake of the compound] (PMID 21599003)
- Tegafur inhibits the reaction [SLC22A2 protein results in increased uptake of the compound] (PMID 21599003)
- Telmisartan inhibits the reaction [SLC22A2 protein results in increased uptake of the compound] (PMID 21599003)
- Terbutaline inhibits the reaction [SLC22A2 protein results in increased uptake of the compound] (PMID 21599003)
- terconazole inhibits the reaction [SLC22A2 protein results in increased uptake of the compound] (PMID 21599003)
- Tetracaine inhibits the reaction [SLC22A2 protein results in increased uptake of the compound] (PMID 21599003)
- tetrahydrozoline inhibits the reaction [SLC22A2 protein results in increased uptake of the compound] (PMID 21599003)
- Thalidomide inhibits the reaction [SLC22A2 protein results in increased uptake of the compound] (PMID 21599003)
- Thioridazine inhibits the reaction [SLC22A2 protein results in increased uptake of the compound] (PMID 21599003)
- Tolazoline inhibits the reaction [SLC22A2 protein results in increased uptake of the compound] (PMID 21599003)
- Tolperisone inhibits the reaction [SLC22A2 protein results in increased uptake of the compound] (PMID 21599003)
- Tolterodine Tartrate inhibits the reaction [SLC22A2 protein results in increased uptake of the compound] (PMID 21599003)
- Trazodone inhibits the reaction [SLC22A2 protein results in increased uptake of the compound] (PMID 21599003)
- Tretinoin inhibits the reaction [SLC22A2 protein results in increased uptake of the compound] (PMID 21599003)
- Triamcinolone Acetonide inhibits the reaction [SLC22A2 protein results in increased uptake of the compound] (PMID 21599003)
- Trihexyphenidyl inhibits the reaction [SLC22A2 protein results in increased uptake of the compound] (PMID 21599003)
- Trimipramine inhibits the reaction [SLC22A2 protein results in increased uptake of the compound] (PMID 21599003)
- Tripelennamine inhibits the reaction [SLC22A2 protein results in increased uptake of the compound] (PMID 21599003)
- Tropisetron inhibits the reaction [SLC22A2 protein results in increased uptake of the compound] (PMID 21599003)
- valdecoxib inhibits the reaction [SLC22A2 protein results in increased uptake of the compound] (PMID 21599003)
- Verapamil inhibits the reaction [SLC22A2 protein results in increased uptake of the compound] (PMID 21599003)
- VX-745 inhibits the reaction [SLC22A2 protein results in increased uptake of the compound] (PMID 21599003)
- xylometazoline inhibits the reaction [SLC22A2 protein results in increased uptake of the compound] (PMID 21599003)
- zafirlukast inhibits the reaction [SLC22A2 protein results in increased uptake of the compound] (PMID 21599003)
- Zolpidem inhibits the reaction [SLC22A2 protein results in increased uptake of the compound] (PMID 21599003)
- Cimetidine inhibits the reaction [SLC47A1 protein results in increased uptake of the compound] (PMID 21599003)
- Dipyridamole inhibits the reaction [SLC47A1 protein results in increased uptake of the compound] (PMID 21599003)
- Imipramine inhibits the reaction [SLC47A1 protein results in increased uptake of the compound] (PMID 21599003)
- Ondansetron inhibits the reaction [SLC47A1 protein results in increased uptake of the compound] (PMID 21599003)
- SLC47A1 protein results in increased uptake of the compound (PMID 21599003)
- Tacrine inhibits the reaction [SLC47A1 protein results in increased uptake of the compound] (PMID 21599003)
- zafirlukast inhibits the reaction [SLC47A1 protein results in increased uptake of the compound] (PMID 21599003)
- Cimetidine inhibits the reaction [SLC47A2 protein results in increased uptake of the compound] (PMID 21599003)
- Ondansetron inhibits the reaction [SLC47A2 protein results in increased uptake of the compound] (PMID 21599003)
- SLC47A2 protein results in increased uptake of the compound (PMID 21599003)
- zafirlukast inhibits the reaction [SLC47A2 protein results in increased uptake of the compound] (PMID 21599003)

Compound: 4-(4-dimethylaminostyryl)-1-methylpyridinium (MeSH C032315)
